L-methionine biosynthesis via de novo pathway in Shewanella sp. (strain MR-4)

Class: Amino-acid biosynthesis

Sub-pathway: O-succinyl-L-homoserine from L-homoserine
Step 1 of 1: Homoserine O-succinyltransferase, gene metAS (Shewmr4_2598), UniProt Q0HGZ8, EC 2.3.1.46
  L-homoserine + succinyl-CoA = O-succinyl-L-homoserine + CoA [RHEA:22008]
  Location: Cytoplasm
  Evidence for the pathway: by sequence model
